EC 4.2.2.8: heparin-sulfate lyase

Other names: heparin-sulfate eliminase; heparitin-sulfate lyase
Class: Lyases (EC 4.-.-.-) > Carbon-oxygen lyases (EC 4.2.-.-) > Acting on polysaccharides (EC 4.2.2.-)
Reaction catalysed:
- Elimination of sulfate, appears to act on linkages between N-acetyl-D-glucosamine and uronate. Product is an unsaturated sugar
Comments:
- Does not act on N,O-desulfated glucosamine or N-acetyl-O-sulfated glucosamine linkages.

Swiss-Prot proteins (5 in 4 organisms):
- Bacteroides stercoris: hepC (C7EXL6)
- Bacteroides thetaiotaomicron (strain ATCC 29148 / DSM 2079 / JCM 5827 / CCUG 10774 / NCTC 10582 / VPI-5482 / E50): hepC (Q89YR9)
- Formosa agariphila (strain DSM 15362 / KCTC 12365 / LMG 23005 / KMM 3901 / M-2Alg 35-1): BN863_22180 (T2KMH5)
- Pedobacter heparinus (strain ATCC 13125 / DSM 2366 / CIP 104194 / JCM 7457 / NBRC 12017 / NCIMB 9290 / NRRL B-14731 / HIM 762-3): hepB (C6XZB6), hepC (Q59289)
